Increase, Cytochrome c release leads to Activation, caspases
Key event relationship 3050, AOP-Wiki
Upstream event: Increase, Cytochrome c release
Downstream event: Activation, caspases

Part of:
- Calcium overload in dopaminergic neurons of the substantia nigra leading to parkinsonian motor deficits (AOP 464)
- ROS formation leading to growth inhibition modulated by the Keap1–Nrf2 antioxidant response (AOP 647)